Regulon: Dbac_1936 regulon
Organism: Desulfomicrobium baculatum DSM 4028
Source: RegPrecise 3
Regulator type: Transcription factor
Size: 3 genes in 1 operons
Method: comparative genomics reconstruction; positions are relative to the first gene's start codon
Regulator family: ArsR
Regulator locus tag: Dbac_1936
Regulog: Dbac_1936 - Desulfovibrionales

Regulated operons:
- Dbac_1936-Dbac_1937-Dbac_1938. Site: CATATTAATATTTGTTTATATG at -49 (score 7.1). Genes: Dbac_1936: transcriptional regulator, ArsR family; Dbac_1937: hypothetical protein; Dbac_1938: hypothetical protein.
